MNXR105995: Major Facilitator(MFS)

Reaction: 2-oxoglutarate [side 1] + pyruvate [side 2] = 2-oxoglutarate [side 2] + pyruvate [side 1]
Mass and charge balanced. Transport between compartments.
EC numbers: 2.A.1.13.1

The same reaction in each source database:
- BiGG r2093 (Major Facilitator(MFS)): Pyruvate [cytosol] + 2-Oxoglutarate [extracellular] = 2-Oxoglutarate [cytosol] + Pyruvate [extracellular]
- VMH r2093: 2-Oxoglutarate [cytosol] + Pyruvate [extracellular] => Pyruvate [cytosol] + 2-Oxoglutarate [extracellular]
